Organism: Mycobacterium marinum (strain ATCC BAA-535 / M)

Member: Peroxynitrite isomerase 2, gene MMAR_1995, UniProt B2HLY1, EC 5.99.-.-
  peroxynitrite => nitrate [RHEA:63116]
  Cofactors: heme b
  Function: Heme-binding protein able to scavenge peroxynitrite and to protect free L-tyrosine against peroxynitrite-mediated nitration, by acting as a peroxynitrite isomerase that converts peroxynitrite to nitrate. Therefore, this protein likely plays a role in peroxynitrite sensing and in the detoxification of reactive nitrogen and oxygen species (RNS and ROS, respectively). Is able to bind nitric oxide (NO) in vitro, but may act as a sensor of peroxynitrite levels in vivo.
  Evidence for the pathway: by sequence model
Member: Peroxynitrite isomerase 1, gene MMAR_4871, UniProt B2HH20, EC 5.99.-.-
  peroxynitrite => nitrate [RHEA:63116]
  Cofactors: heme b
  Evidence for the pathway: by sequence model

Pathway: Nitrogen metabolism in Mycobacterium marinum (strain ATCC BAA-535 / M).
